Causal activity model. Organism: Danio rerio.

1. activity of zbtb16a [PMID 40540650]
   is causally upstream of or within regulation of neutrophil migration [PMID 40540650]
2. activity of zbtb16b [PMID 40540650]
   is causally upstream of or within regulation of neutrophil migration [PMID 40540650]

Gene products: zbtb16a, zbtb16b

Model: Regulation of neutrophil migration enabled by zbtb16a and zbtb16b Drer